CRISPR/Cas9-based approaches
CRISPR/Cas-Based Ex Vivo Gene Therapy and Lysosomal Storage Disorders: A Perspective Beyond Cas9. Andrés Felipe Leal, et al. Cells. 2025 Aug;14(15). PMC12346851, F3

CRISPR/Cas9-based approaches. (A) BE is a genome editing tool that involves a ribonucleoprotein (RNP) complex, comprising an sgRNA and nCas9 protein. nCas9 is fused to either adenine (ADA) or cytosine (CDA) deaminase. Upon Cas9-mediated ssDNA nicking, ADA or CDA mediates the deamination of adenine and cytosine. While adenine deamination leads to inosine formation (upper), cytosine deamination leads to uracil (bottom). Later replication or reparation mechanisms allow the final conversion from I to G and U to T. (B) The PE system retains the RNP complex comprising a pegRNA and nCas9. nCas9 is fused to a reverse transcriptase (RT). The pegRNA is a large sgRNA containing a primer binding site (PBS) and an RT template. While the PBS leads to targeted sequence hybridization, the RT uses the RT template to synthesize the new gene information. The cell’s repair mechanism later corrects the mismatch between edited and non-edited DNA strands. (C) HITI is intended to integrate foreign DNA within host DNA using the NHEJ pathway. Both the target DNA and the donor template should contain sgRNA and PAM sequences to undergo Cas9-mediated cutting. Upon Cas9-mediated DSB generation, the NHEJ leads to donor insertion in forward or reverse directions. If forward direction occurs, the sgRNA and PAM sequences are abolished, impeding Cas9 cutting. Conversely, if a donor template is inserted in the reverse direction, the presence of the sgRNA and PAM sequences will lead to Cas9 cutting. Repair without donor template insertion will induce additional Cas9-mediated cleavage. (D) The CRISPR-associated transposases (CAST) system enables the insertion of a gene of interest (GOI) through the activity of Tn7-like transposons. CAST requires the presence of an RNP comprised of Cas12k and a sgRNA to recognize and bind the targeted DNA, along with a donor template flanked by transposon left (TL) and right (TR) sequences. Cas12 brings the Tn7-like genes to the target site. Later, DNA recognition by the RNP complex leads to the formation of a transposase complex, which ultimately enables the excision and insertion of the donor template, approximately 60 bp from the PAM sequence (GTN), within the target DNA [9,59]. (E) Gene insertion can also be achieved through the use of integrases/recombinases, which utilize the specific recombination sites attB and attP. In this approach, the presence of the attP sequence in the target DNA is achieved through the use of PE. Consequently, the presence of attB sites in the donor template later leads to the recombination of the GOI within the targeted DNA, resulting in a knock-in without inducing DSBs [9,59]. This figure was created with Biorender.com

Possible Homo sapiens genes, matched automatically to the figure's text: GC, CAST, INSC
